COAD, phosphopantetheine adenylyltransferase (Arabidopsis thaliana)

Lipid-related gene in the LIPID MAPS Proteome Database (LMP010903). Gene ID 816341. UniProt Q9ZPV8.

Synonyms: 4-phosphopantetheine adenylyltransferase; ATCOAD; COAD; T30D6.24; T30D6_24
Alternate names: phosphopantetheine adenylyltransferase
EC Number: 2.7.7.3
Summary: At2g18250 encodes pantetheine-phosphate adenylyltransferase catalyzing the formation of dephospho-CoA from pantetheine 4'-phosphate. The enzyme is involved in coenzyme A biosynthesis.
Biophysicochemical Properties: Kinetic parameters: KM=37 uM for 3'-dephospho-CoA {ECO:0000269 PubMed:18621975}; Vmax=0.34 umol/min/mg enzyme for the reverse reaction {ECO:0000269 PubMed:18621975};
Catalytic Activity: ATP + pantetheine 4'-phosphate = diphosphate + 3'-dephospho-CoA.
Disruption Phenotype: Plants are severely impaired in plant growth and seed production, but almost not affected in the accumulation of total fatty acids per seed. {ECO:0000269 PubMed:18621975}.
Enzyme Regulation: Inhibited by CoA. {ECO:0000269 PubMed:18621975}.
Function: Reversibly transfers an adenylyl group from ATP to 4'- phosphopantetheine, yielding dephospho-CoA (dPCoA) and pyrophosphate. Does not accept 4'-phosphopantothenoylcysteine as a substrate. {ECO:0000269 PubMed:12860978, ECO:0000269 PubMed:18621975}.
Pathway: Cofactor biosynthesis; coenzyme A biosynthesis; CoA from (R)-pantothenate: step 4/5.
Similarity: Belongs to the eukaryotic CoaD family. {ECO:0000305}.
Subcellular Location: Cytoplasm {ECO:0000250}.
KEGG pathways: Metabolic pathways; Pantothenate and CoA biosynthesis
Reactome pathways: Coenzyme A biosynthesis
GO function: ATP binding (IEA); pantetheine-phosphate adenylyltransferase activity (IDA)
GO process: coenzyme A biosynthetic process (IDA); growth (IMP); lipid metabolic process (IMP); lipid storage (IMP); regulation of coenzyme A biosynthetic process (IMP); response to osmotic stress (IMP); response to salt stress (IMP)
GO component: cytosol (IDA)
Domains: Cytidyltransferase-like domain; Rossmann-like alpha/beta/alpha sandwich fold